Reaction: UDP-N-acetyl-alpha-D-galactosamine (MNXM1100890) + an alpha-L-Fuc-(1->2)-beta-D-Gal-(1->4)-beta-D-GlcNAc derivative (MNXM163304) = UDP (MNXM1102128) + an A type 2 histo-blood group antigen (MNXM164531)
Not balanced or not checked.
Compounds:
- UDP-N-acetyl-alpha-D-galactosamine (MNXM1100890; chebi:67138), C17H25N3O17P2, charge -2, SMILES CC(=O)N[C@H]1[C@@H](OP(=O)([O-])OP(=O)([O-])OC[C@H]2O[C@@H](N3C=CC(=O)NC3=O)[C@H](O)[C@@H]2O)O[C@H](CO)[C@H](O)[C@@H]1O
- an alpha-L-Fuc-(1->2)-beta-D-Gal-(1->4)-beta-D-GlcNAc derivative (MNXM163304; chebi:133510), C20H34NO15*, charge 0, SMILES [*]O[C@@H]1O[C@H](CO)[C@@H](O[C@@H]2O[C@H](CO)[C@H](O)[C@H](O)[C@H]2O[C@@H]2O[C@@H](C)[C@@H](O)[C@@H](O)[C@@H]2O)[C@H](O)[C@H]1NC(C)=O
- UDP (MNXM1102128; chebi:58223), C9H11N2O12P2, charge -3, SMILES O=C1C=CN([C@@H]2O[C@H](COP(=O)([O-])OP(=O)([O-])[O-])[C@@H](O)[C@H]2O)C(=O)N1
- an A type 2 histo-blood group antigen (MNXM164531; metacycM:Type-2-A-antigen), C28H47N2O20*, charge 0, SMILES [*]O[C@@H]1O[C@H](CO)[C@@H](O[C@@H]2O[C@H](CO)[C@H](O)[C@H](O[C@H]3O[C@H](CO)[C@H](O)[C@H](O)[C@H]3NC(C)=O)[C@H]2O[C@@H]2O[C@@H](C)[C@@H](O)[C@@H](O)[C@@H]2O)[C@H](O)[C@H]1NC(C)=O

The same reaction in each source database:
- MetaCyc: UDP-N-acetyl-alpha-D-galactosamine + an H type 2 histo-blood group antigen => an A type 2 histo-blood group antigen + UDP + H+
- ModelSEED: UDP-GalNAc + Type-2-H-Antigen = UDP + Type-2-A-antigen

Names: glycoprotein-fucosylgalactoside alpha-N-acetylgalactosaminyltransferase
EC numbers: 2.4.1.40 (glycoprotein-fucosylgalactoside alpha-N-acetylgalactosaminyltransferase)
Source identifiers: MetaCyc RXN-18243, ModelSEED rxn46855
MetaNetX MNXR121533
